MNXR116694: RXN-11086.c

Reaction: 6-hydroxy-2-(4-hydroxy-phenoxymethylene)-benzofuran-3-one = 6-hydroxy-2-(6-oxo-1-oxaspiro[2.5]octa-4,7-dien-2-yl)-1-benzofuran-3-one
Mass and charge balanced.
Compounds:
- 6-hydroxy-2-(4-hydroxy-phenoxymethylene)-benzofuran-3-one (MNXM21437; metacycM:CPD-12038), C15H10O5, charge 0, SMILES O=C1C2=CC=C(O)C=C2O/C1=C\OC1=CC=C(O)C=C1
- 6-hydroxy-2-(6-oxo-1-oxaspiro[2.5]octa-4,7-dien-2-yl)-1-benzofuran-3-one (MNXM727634; metacycM:CPD-12036), C15H10O5, charge 0, SMILES O=C1C=CC2(C=C1)OC2C1OC2=CC(O)=CC=C2C1=O

The same reaction in each source database:
- MetaCyc RXN-11086: 6-hydroxy-2-(6-oxo-1-oxaspiro[2.5]octa-4,7-dien-2-yl)-1-benzofuran-3-one => 6-hydroxy-2-(4-hydroxy-phenoxymethylene)-benzofuran-3-one
- ModelSEED rxn19204 (RXN-11086.c): H+ + phenoxy radical VII = QVE
